Synthesis and applications of highly functionalized 1-halo-3-substituted bicyclo[1.1.1]pentanes †Electronic supplementary information (ESI) available. CCDC 1825056–1825060. For ESI and crystallographic data in CIF or other electronic format see DOI: 10.1039/c8sc01355a
Synthesis and applications of highly functionalized 1-halo-3-substituted bicyclo[1.1.1]pentanes †Electronic supplementary information (ESI) available. CCDC 1825056–1825060. For ESI and crystallographic data in CIF or other electronic format see DOI: 10.1039/c8sc01355a . Dimitri F. J. Caputo, et al. Chem Sci. 2018 Jun 21;9(23):5295-5300. PMC6001403, F3

. Theoretical analysis of the reaction pathway. Calculations carried out at the ROMO62x/def2tzvp level. Relative energies are in kcal mol–1. See the ESI for details. .
